montelukast
Rattus norvegicus, Comparative Toxicogenomics Database, MeSH C093875

Interactions in context:
- montelukast inhibits the reaction [Bleomycin results in increased expression of ACTA2 protein] (PMID 21381050)
- montelukast inhibits the reaction [Thioacetamide results in increased expression of ACTA2 protein] (PMID 39716576)
- montelukast inhibits the reaction [Cisplatin results in decreased secretion of ALB protein] (PMID 28902463)
- montelukast inhibits the reaction [Prednisolone results in decreased secretion of ALB protein] (PMID 30276927)
- montelukast inhibits the reaction [Thioacetamide results in increased expression of ALPL protein] (PMID 39716576)
- montelukast inhibits the reaction [Cisplatin results in increased expression of CASP3 protein] (PMID 28902463)
- montelukast inhibits the reaction [Prednisolone results in increased expression of CASP3 protein] (PMID 30276927)
- montelukast inhibits the reaction [Rotenone results in increased activity of CASP3 protein] (PMID 30222980)
- montelukast inhibits the reaction [Indomethacin results in increased activity of CAT protein] (PMID 17895592)
- montelukast inhibits the reaction [Prednisolone results in decreased activity of CAT protein] (PMID 30276927)
- montelukast inhibits the reaction [Cisplatin results in increased expression of and results in increased secretion of CCL2 protein] (PMID 28902463)
- montelukast inhibits the reaction [Rotenone results in increased expression of CYSLTR1 mRNA] (PMID 30222980)
- montelukast inhibits the reaction [Cisplatin results in increased secretion of EDN1 protein] (PMID 28902463)
- montelukast inhibits the reaction [Thioacetamide results in increased expression of GGT1 protein] (PMID 39716576)
- montelukast inhibits the reaction [Thioacetamide results in increased expression of GOT1 protein] (PMID 39716576)
- montelukast inhibits the reaction [Thioacetamide results in increased expression of GPT protein] (PMID 39716576)
- montelukast inhibits the reaction [Cisplatin results in increased expression of HMOX1 protein] (PMID 28902463)
- montelukast inhibits the reaction [Rotenone results in increased expression of IL1B protein] (PMID 30222980)
- montelukast inhibits the reaction [Thioacetamide results in increased expression of IL6 protein] (PMID 39716576)
- montelukast inhibits the reaction [Thioacetamide results in increased expression of LDHA protein] (PMID 39716576)
- montelukast inhibits the reaction [Thioacetamide results in increased expression of MKI67 protein] (PMID 39716576)
- montelukast inhibits the reaction [Indomethacin results in increased activity of MPO protein] (PMID 17895592)
- montelukast inhibits the reaction [Trinitrobenzenesulfonic Acid results in increased activity of MPO protein] (PMID 11698051)
- montelukast inhibits the reaction [Prednisolone results in increased expression of NOS2 protein] (PMID 30276927)
- montelukast inhibits the reaction [Trinitrobenzenesulfonic Acid results in increased expression of NOS2 protein] (PMID 11698051)
- montelukast inhibits the reaction [Rotenone results in increased expression of RELA protein] (PMID 30222980)
- montelukast inhibits the reaction [Rotenone results in increased expression of TH protein] (PMID 30222980)
- montelukast inhibits the reaction [Cisplatin results in increased expression of and results in increased secretion of TNF protein] (PMID 28902463)
- montelukast inhibits the reaction [lipopolysaccharide, Escherichia coli O111 B4 results in increased expression of TNF protein] (PMID 26089034)
- montelukast inhibits the reaction [Rotenone results in increased expression of TNF protein] (PMID 30222980)
- montelukast inhibits the reaction [Thioacetamide results in increased expression of TNF protein] (PMID 39716576)
- montelukast inhibits the reaction [Rotenone results in increased expression of TP53 mRNA] (PMID 30222980)
- montelukast inhibits the reaction [Thioacetamide results in increased expression of VEGFB protein] (PMID 39716576)

Effects on cell and tissue processes:
- montelukast inhibits the reaction [lipopolysaccharide, Escherichia coli O111 B4 results in increased alkaline phosphatase activity], in Serum (PMID 26089034)
- montelukast inhibits the reaction [Prednisolone results in increased bilirubin transport], in Serum (PMID 30276927)
- montelukast inhibits the reaction [[Prednisolone results in increased bilirubin transport] which results in increased abundance of Bilirubin], in Serum (PMID 30276927)
- montelukast inhibits the reaction [Rotenone results in increased cell death], in Corpus Striatum, Dopaminergic Neurons (PMID 30222980)
- montelukast inhibits the reaction [Prednisolone results in decreased cell redox homeostasis], in Liver (PMID 30276927)
- montelukast inhibits the reaction [[Prednisolone results in decreased cell redox homeostasis] which results in decreased abundance of Antioxidants], in Liver (PMID 30276927)
- montelukast results in decreased cellular metabolic process, in Microglia, Cell Line, Transformed (PMID 32464120)
- montelukast inhibits the reaction [lipopolysaccharide, Escherichia coli O111 B4 results in increased creatine kinase activity], in Serum (PMID 26089034)
- montelukast inhibits the reaction [Cisplatin results in decreased creatinine metabolic process], in Serum (PMID 28902463)
- montelukast inhibits the reaction [[Cisplatin results in decreased creatinine metabolic process] which results in increased abundance of Creatinine], in Serum (PMID 28902463)
- montelukast results in decreased cysteine-type endopeptidase activity, in Microglia, Cell Line, Transformed (PMID 32464120)
- montelukast inhibits the reaction [Rotenone results in decreased glutathione biosynthetic process], in Corpus Striatum (PMID 30222980)
- montelukast inhibits the reaction [[lipopolysaccharide, Escherichia coli O111 B4 affects glutathione metabolic process] which results in decreased abundance of Glutathione], in Heart (PMID 26089034)
- montelukast inhibits the reaction [lipopolysaccharide, Escherichia coli O111 B4 results in increased inflammatory response], in Heart (PMID 26089034)
- montelukast inhibits the reaction [lipopolysaccharide, Escherichia coli O111 B4 results in increased lactate dehydrogenase activity], in Serum (PMID 26089034)
- montelukast affects leukotriene transport, in Microglia, Cell Line, Transformed (PMID 32464120)
- [montelukast affects leukotriene transport] which results in decreased secretion of cysteinyl-leukotriene, in Microglia, Cell Line, Transformed (PMID 32464120)
- montelukast inhibits the reaction [Rotenone results in increased lipid catabolic process], in Corpus Striatum (PMID 30222980)
- montelukast inhibits the reaction [[lipopolysaccharide, Escherichia coli O111 B4 results in increased lipid oxidation] which results in increased abundance of Malondialdehyde], in Heart (PMID 26089034)
- montelukast inhibits the reaction [Prednisolone results in increased lipid oxidation], in Liver (PMID 30276927)
- montelukast inhibits the reaction [[Prednisolone results in increased lipid oxidation] which results in increased abundance of Malondialdehyde], in Liver (PMID 30276927)
- montelukast inhibits the reaction [Rotenone results in decreased locomotion involved in locomotory behavior] (PMID 30222980)
- montelukast inhibits the reaction [Rotenone results in increased microglial cell activation], in Corpus Striatum (PMID 30222980)
- montelukast inhibits the reaction [Thioacetamide results in increased negative regulation of glutathione biosynthetic process], in Liver (PMID 39716576)
- montelukast inhibits the reaction [Prednisolone results in increased negative regulation of mitochondrial electron transport, NADH to ubiquinone], in Liver (PMID 30276927)
- montelukast inhibits the reaction [Thioacetamide results in increased negative regulation of superoxide dismutase activity], in Liver (PMID 39716576)
- montelukast inhibits the reaction [Prednisolone results in increased positive regulation of apoptotic DNA fragmentation], in Liver (PMID 30276927)
- montelukast inhibits the reaction [Bleomycin results in increased positive regulation of collagen biosynthetic process], in Lung (PMID 21381050)
- montelukast inhibits the reaction [Thioacetamide results in increased positive regulation of inflammatory response], in Liver (PMID 39716576)
- montelukast inhibits the reaction [Thioacetamide results in increased positive regulation of lipid catabolic process], in Liver (PMID 39716576)
- montelukast inhibits the reaction [Prednisolone results in increased positive regulation of lymphocyte chemotaxis], in Liver (PMID 30276927)
- montelukast inhibits the reaction [Bleomycin results in increased positive regulation of myofibroblast differentiation], in Lung (PMID 21381050)
- montelukast inhibits the reaction [Thioacetamide results in increased positive regulation of necrotic cell death], in Liver (PMID 39716576)
- montelukast inhibits the reaction [Cisplatin results in increased positive regulation of nitric oxide biosynthetic process], in Serum (PMID 28902463)
- montelukast inhibits the reaction [Cisplatin results in increased positive regulation of nitric oxide biosynthetic process], in Kidney (PMID 28902463)
- montelukast inhibits the reaction [Prednisolone results in increased positive regulation of nitric oxide biosynthetic process], in Liver (PMID 30276927)
- montelukast inhibits the reaction [[Prednisolone results in increased positive regulation of nitric oxide biosynthetic process] which results in increased abundance of Nitrogen Oxides], in Liver (PMID 30276927)
- montelukast inhibits the reaction [Thioacetamide results in increased positive regulation of nitric oxide biosynthetic process], in Liver (PMID 39716576)
- montelukast affects prostaglandin secretion, in Microglia, Cell Line, Transformed (PMID 32464120)
- [montelukast affects prostaglandin secretion] which results in increased secretion of Dinoprostone, in Microglia, Cell Line, Transformed (PMID 32464120)
- montelukast inhibits the reaction [Prednisolone results in increased protein oxidation], in Liver (PMID 30276927)
- montelukast affects reactive oxygen species metabolic process, in Microglia, Cell Line, Transformed (PMID 32464120)
- [montelukast affects reactive oxygen species metabolic process] which results in increased abundance of Reactive Oxygen Species, in Microglia, Cell Line, Transformed (PMID 32464120)
- montelukast inhibits the reaction [Rotenone results in decreased superoxide dismutase activity], in Corpus Striatum (PMID 30222980)
- montelukast inhibits the reaction [Cisplatin results in decreased urate metabolic process], in Serum (PMID 28902463)
- montelukast inhibits the reaction [[Cisplatin results in decreased urate metabolic process] which results in increased abundance of Urea], in Serum (PMID 28902463)
